Type: synthetic organic

Targets:
sPLA2-2A [PLA2G2A] (inhibitor, inhibition; pIC50 8.1; human; PMID 8978844)
sPLA2-2A [PLA2G2A] (inhibitor, inhibition; pIC50 8.1; human; PMID 8978844, 10027849)

Ligand: varespladib